A human signalling or metabolic network element (an asterisk marks a variant)

Definition
Serotonin -> HTR2 -> (GNAQ,GNA11) -> (PLCB,PLA2G4)

Steps
1) Serotonin activates HTR2 (HTR2A, HTR2B, HTR2C).
2) HTR2 activates (GNAQ,GNA11).
3) (GNAQ,GNA11) activates (PLCB,PLA2G4) (((PLCB1, PLCB2, PLCB3, PLCB4), (PLA2G4A, PLA2G4B, PLA2G4C, PLA2G4D, PLA2G4E, PLA2G4F))).

Metabolites
- Serotonin (C00780)

Genes
- HTR2A; 5-hydroxytryptamine receptor 2A (GeneID 3356)
- HTR2B; 5-hydroxytryptamine receptor 2B (GeneID 3357)
- HTR2C; 5-hydroxytryptamine receptor 2C (GeneID 3358)
- GNAQ; G protein subunit alpha q (GeneID 2776)
- GNA11; G protein subunit alpha 11 (GeneID 2767)
- PLCB1; phospholipase C beta 1 (GeneID 23236)
- PLCB2; phospholipase C beta 2 (GeneID 5330)
- PLCB3; phospholipase C beta 3 (GeneID 5331)
- PLCB4; phospholipase C beta 4 (GeneID 5332)
- PLA2G4A; phospholipase A2 group IVA (GeneID 5321)
- PLA2G4B; phospholipase A2 group IVB (GeneID 100137049)
- PLA2G4C; phospholipase A2 group IVC (GeneID 8605)
- PLA2G4D; phospholipase A2 group IVD (GeneID 283748)
- PLA2G4E; phospholipase A2 group IVE (GeneID 123745)
- PLA2G4F; phospholipase A2 group IVF (GeneID 255189)

The network described above: Serotonin-HTR2-GNAQ/11 signaling pathway
KEGG network element N01900, Homo sapiens
Type: Reference

Network maps
- Neuroactive ligand signaling (nt06544)

Pathways
- Serotonergic synapse (hsa04726)
- Neuroactive ligand signaling (hsa04082)

References
- Berumen LC et al. Serotonin receptors in hippocampus. ScientificWorldJournal 2012:823493 (2012) doi:10.1100/2012/823493
- Pourhamzeh M et al. The Roles of Serotonin in Neuropsychiatric Disorders. Cell Mol Neurobiol 42:1671-1692 (2022) doi:10.1007/s10571-021-01064-9
- Millan MJ et al. Signaling at G-protein-coupled serotonin receptors: recent advances and future research directions. Trends Pharmacol Sci 29:454-64 (2008) doi:10.1016/j.tips.2008.06.007
